Organism: Prochlorococcus marinus (strain MIT 9312)

Sub-pathway: UDP from UMP (UMPK route)
Step 1 of 1: Uridylate kinase, gene pyrH (PMT9312_0522), UniProt Q31C12, EC 2.7.4.22
  UMP + ATP = UDP + ADP [RHEA:24400]
  Regulation: Inhibited by UTP.
  Location: Cytoplasm
  Function: Catalyzes the reversible phosphorylation of UMP to UDP.
  Evidence for the pathway: by sequence model

Sub-pathway: CTP from UDP
Step 2 of 2: CTP synthase, gene pyrG (PMT9312_1782), UniProt Q317V2, EC 6.3.4.2
  UTP + L-glutamine + ATP + H2O = CTP + L-glutamate + ADP + phosphate + 2 H(+) [RHEA:26426]
  L-glutamine + H2O = L-glutamate + NH4(+) [RHEA:15889]
  UTP + NH4(+) + ATP = CTP + ADP + phosphate + 2 H(+) [RHEA:16597]
  Regulation: Allosterically activated by GTP, when glutamine is the substrate; GTP has no effect on the reaction when ammonia is the substrate. The allosteric effector GTP functions by stabilizing the protein conformation that binds the tetrahedral intermediate(s) formed during glutamine hydrolysis. Inhibited by the product CTP, via allosteric rather than competitive inhibition.
  Evidence for the pathway: by sequence model

Pathway: CTP biosynthesis via de novo pathway (pyrimidine metabolism) in Prochlorococcus marinus (strain MIT 9312).
